MNXR186691: reaction in the MetaNetX namespace

Reaction: fungisterol (MNXM105254) + 2 FERROCYTOCHROME-B5 (MNXM726613) + O2 (MNXM735438) = ergosta-5,7-dien-3betabeta-ol (MNXM35558) + 2 FERRICYTOCHROME-B5 (MNXM726595) + 2 H2O (WATER)
Not balanced or not checked.
Compounds:
- fungisterol (MNXM105254; chebi:69432), C28H48O, charge 0, SMILES CC(C)[C@@H](C)CC[C@@H](C)[C@H]1CC[C@H]2C3=CC[C@H]4C[C@@H](O)CC[C@]4(C)[C@H]3CC[C@]12C
- FERROCYTOCHROME-B5 (MNXM726613; seedM:cpd27031), C34H30FeN4O4*, charge -2, SMILES [*][Fe-2]123N4C5=CC6=C(C=C)C(C)=C(C=C7C(C)=C(CCC(=O)[O-])C(=[N+]71)[CH+]C1=C(CCC(=O)[O-])C(C)=C(C=C4C(C=C)=C5C)N12)N63
- O2 (MNXM735438; chebi:15379), O2, charge 0, SMILES O=O
- ergosta-5,7-dien-3betabeta-ol (MNXM35558; chebi:66918), C28H46O, charge 0, SMILES CC(C)[C@@H](C)CC[C@@H](C)[C@H]1CC[C@H]2C3=CC=C4C[C@@H](O)CC[C@]4(C)[C@H]3CC[C@]12C
- FERRICYTOCHROME-B5 (MNXM726595; seedM:cpd27029), C34H30FeN4O4*, charge -1, SMILES [*][Fe-]123N4C5=CC6=C(C=C)C(C)=C(C=C7C(C)=C(CCC(=O)[O-])C(=[N+]71)[CH+]C1=C(CCC(=O)[O-])C(C)=C(C=C4C(C=C)=C5C)N12)N63
- H2O (WATER; mnx:WATER), H2O, charge 0, SMILES [H]O[H]

The same reaction in each source database:
- ModelSEED rxn46108: O2 + 2 H+ + 2 FERROCYTOCHROME-B5 + ergost-7-enol = 2 H2O + 2 FERRICYTOCHROME-B5 + ergosta-5,7-dienol
